N,N-dimethylglycine(in) = N,N-dimethylglycine(out)
Rhea reaction RHEA:76271

Left side:
- N,N-dimethylglycine [N,N-dimethylglycine zwitterion] (inside): CHEBI:58251; formula C4H9NO2, charge 0; SMILES C[NH+](C)CC(=O)[O-]
Right side:
- N,N-dimethylglycine [N,N-dimethylglycine zwitterion] (outside): CHEBI:58251; formula C4H9NO2, charge 0; SMILES C[NH+](C)CC(=O)[O-]
Reaction SMILES (left to right): C[NH+](C)CC(=O)[O-]>>C[NH+](C)CC(=O)[O-]
Status: approved, transport across a membrane, chemically balanced.
Cross-references: Reactome R-HSA-6797962.4

Enzymes curated in Swiss-Prot (1 proteins, 1 organisms):
- Homo sapiens (Human): SLC22A15, Solute carrier family 22 member 15 (Q8IZD6; physiological direction right-to-left; experimental; PMID:33124720)

Literature: PMID:33124720
